3-Hydroxy-4-methylanthranilate
KEGG compound C03986

[Properties]
- Formula: C8H9NO3
- Exact mass: 167.0582
- Mol weight: 167.16

[Reactions]
- S-Adenosyl-L-methionine + 3-Hydroxyanthranilate <=> S-Adenosyl-L-homocysteine + 3-Hydroxy-4-methylanthranilate (R02667, EC 2.1.1.97)
- ATP + 3-Hydroxy-4-methylanthranilate <=> Diphosphate + (3-Hydroxy-4-methylanthranilyl)adenylate (R11554, EC 2.7.7.97)

[Cross-references]
- PubChem: 6702
- ChEBI: 16116 36558
- NIKKAJI: J1.165.160G
